probable short-chain dehydrogenase (PA1828)

Organism: Pseudomonas aeruginosa PAO1
Location: Cytoplasmic
General function: metabolic process
Specific function: oxidoreductase activity